L-arginine degradation via AST pathway in Rhizorhabdus wittichii (strain DSM 6014 / CCUG 31198 / JCM 15750 / NBRC 105917 / EY 4224 / RW1) (Sphingomonas wittichii)

Class: Amino-acid degradation

Sub-pathway: L-glutamate and succinate from L-arginine
Step 2 of 5: N-succinylarginine dihydrolase, gene astB (Swit_0527), UniProt A5V3M9, EC 3.5.3.23
  N(2)-succinyl-L-arginine + 2 H2O + 2 H(+) = N(2)-succinyl-L-ornithine + 2 NH4(+) + CO2 [RHEA:19533]
  Evidence for the pathway: by sequence model
